Bioenergetics and biochemistry of a synthetic pathway for ethanol production in P
Bioalcohol production by a new synthetic route in a hyperthermophilic archaeon. Volker Müller. Proc Natl Acad Sci U S A. 2014 Dec 9;111(49):17352-17353. PMC4267332, F2

Bioenergetics and biochemistry of a synthetic pathway for ethanol production in P. furiosus. Glucose is oxidized by a variation of the Embden–Meyerhof–Parnas pathway: The glycerinaldehyde-3-phosphate dehydrogenase is not coupled to ATP production and NAD reduction, but the energy is used to reduce the low potential electron acceptor ferredoxin. Pyruvate is oxidized by the pyruvate:ferredoxin oxidoreductase and acetyl CoA is reduced to acetate by the unusual acetyl-CoA synthetase, leading to the formation of ATP. Ferredoxin is indicated to transfer one electron. Four electrons are fed into the Mbh to produce molecular hydrogen and to generate a transmembrane electrochemical sodium ion potential that then drives ATP synthesis by a sodium ion translocating A1AO ATP synthase. Stoichiometries for the membrane-bound reactions are not known. The other 4 mol of reduced ferredoxin are used to reduce the 2 mol of acetate to acetalydehyde, and four more electrons derived from molecular hydrogen via NAD(P)H are used to reduce the 2 mol of acetalydehyde to ethanol. The electrons may also originate from oxidation of carbon monoxide by carbon monoxide dehydrogenase (CODH) coupled to reduction of ferredoxin and its reoxidation by the ion-translocating Mbh. Cells apparently also take up different carboxylic acids and convert them by the AOR/AdhA pathway to the corresponding alcohol.
